Automatic matches of the figure's words to Homo sapiens gene names (unchecked): CDK2, PTEN, PDK1, MDM2, GRB2, MTOR
Automatic matches of the figure's words to Mus musculus gene names (unchecked): Cdk2, Pten, Pdk1, Mdm2, Grb2, ras, Mtor

Caption: Portion of the Prostate Cancer Pathway, adopted from the KEGG database , , with the targets of miR-24, miR-29a and miR-145 that participate in deregulated Type III loops being color-coded. One example of a deregulated Type III loop is shown for each miRNA. All depicted Type III loops are novel and consistent, in the sense that the corresponding miRNA-target interactions are anti-correlated according to the data.
Paper: Integrative Identification of Deregulated MiRNA/TF-Mediated Gene Regulatory Loops and Networks in Prostate Cancer. Ali Sobhi Afshar, et al. PLoS One. 2014;9(6):e100806. PMC4072696, F9
Pathway figure: Integrative Identification of Deregulated MiRNA/TF-Mediated Gene Regulatory Loops and Networks in Prostate Cancer
